# (N-Sulfoindol-3-yl)methylglucosinolate
KEGG compound C08428

## Properties
  Formula: C16H20N2O12S3
  Exact mass: 528.0178
  Mol weight: 528.54

## Classification
  Phytochemical compounds > Amino acid related compounds > Glucosinolates > Glucosinolates derived from tryptophan

## Cross-references
  CAS: 29702-28-1
  PubChem: 10623
  ChEBI: 27842
  KNApSAcK: C00001489
  J-GLOBAL: J2.766.022C
